Safety of growth hormone (GH) treatment in GH deficient children and adults treated for cancer and non-malignant intracranial tumors—a review of research and clinical practice
Safety of growth hormone (GH) treatment in GH deficient children and adults treated for cancer and non-malignant intracranial tumors—a review of research and clinical practice. Margaret C. S. Boguszewski, et al. Pituitary. 2021;24(5):810-827. PMC8416866, F1

Diagrammatic representation of endocrine and paracrine effects of GH on mitogenesis, angiogenesis and apoptosis, either directly or by synergy with other growth factors. GH stimulates both IGF-I and IGBP3 []. While IGF-I and IGFBP proteases favors cell proliferation and inhibits apoptosis [, , ], IGFBP3 [] and IGF-II receptors [] act in the opposite direction, via an IGF-independent pathway. The result of these opposed forces in a tissue-specific environment might be critical for normal and abnormal cell growth []. Dotted lines: inhibition. Continuous line: stimulation.Adapted from Ref. [, ]

Candidate Homo sapiens genes, from OCR of the figure and alias matching: IGF1, ERVK-8, ERVK-10, ERVK-9, ERVK-21, ERVK-18, ERVK-25, ERVK-24, ERVK-19, IGFBP3
